Pathway figure: Monolignol biosynthesis pathway isoforms of A
Paper: Identification of lignin genes and regulatory sequences involved in secondary cell wall formation in Acacia auriculiformis and Acacia mangium via de novo transcriptome sequencing. Melissa ML Wong, et al. BMC Genomics. 2011;12:342-342. PMC3161972, F2

Caption: Monolignol biosynthesis pathway isoforms of A. auriculiformis and A. mangium. The number of isoforms found in A. auriculiformis (showed in red circle) and A. mangium (showed in blue circle) based on Blastx (E-value ≤ 1E-10) and conserved motifs. The number of orthologous isoforms shared by both species is indicated in the overlapping region. The figure is reprinted with permission from The Brazilian Society of Genetics. Phenylalanine ammonia lyase (PAL), cinammate 4-hydroxylase (C4H), 4-coumarate 3-hydroxylase (C3H), caffeic acid O-methyltransferase(COMT), ferulate 5-hydroxylase (F5H), 4-coumarate:CoA ligase (4CL), hydroxycinnamoyl-CoA shikimate/quinatehydroxy-cinnamoyltransferase (HCT), caffeoyl CoA 3-O-methyltransferase (CCoAOMT), cinnamyl alcohol dehydrogenase (CAD), cinnamoyl Co-A reductase (CCR).
